receptor
Organism: Homo sapiens
Source: scConnect, functional category of intercellular communication

Members (2858):
- AAK1, AATK, ABAT, ABCA10, ABCA13, ABCA2, ABCA3, ABCA4, ABCA5, ABCA6, ABCA8, ABCA9, ABCB1, ABCB10, ABCB11, ABCB4, ABCB5, ABCB6, ABCB7, ABCB8, ABCB9, ABCC1, ABCC10, ABCC11, ABCC12, ABCC2, ABCC3, ABCC4, ABCC5, ABCC6, ABCC8, ABCC9, ABCD1, ABCD2, ABCD3, ABCG1, ABCG2, ABCG4, ABHD12, ABHD2, ABHD6, ABL1, ABL2, ACACA, ACACB, ACAT1, ACAT2, ACE, ACE2, ACER1
- ACER2, ACER3, ACHE, ACKR1, ACKR2, ACKR3, ACKR4, ACOD1, ACR, ACSS2, ACVR1, ACVR1B, ACVR1C, ACVR2A, ACVR2B, ACVRL1, ADA, ADAM15, ADAM18, ADAM19, ADAM20, ADAM21, ADAM23, ADAM28, ADAM29, ADAM30, ADAM32, ADAM33, ADAM7, ADAM8, ADAM9, ADAMTS1, ADAMTS10, ADAMTS12, ADAMTS13, ADAMTS14, ADAMTS15, ADAMTS16, ADAMTS17, ADAMTS18, ADAMTS19, ADAMTS2, ADAMTS20, ADAMTS3, ADAMTS4, ADAMTS5, ADAMTS6, ADAMTS7, ADAMTS8, ADAMTS9
- ADCK1, ADCK2, ADCK5, ADCY1, ADCY10, ADCY2, ADCY3, ADCY4, ADCY5, ADCY6, ADCY8, ADCY9, ADCYAP1R1, ADGRA1, ADGRA2, ADGRA3, ADGRB1, ADGRB2, ADGRB3, ADGRD1, ADGRD2, ADGRE1, ADGRE2, ADGRE3, ADGRE4P, ADGRE5, ADGRF1, ADGRF2P, ADGRF3, ADGRF4, ADGRF5, ADGRG1, ADGRG2, ADGRG3, ADGRG4, ADGRG5, ADGRG6, ADGRG7, ADGRL1, ADGRL2, ADGRL3, ADGRL4, ADGRV1, ADIPOR1, ADIPOR2, ADK, ADORA1, ADORA2A, ADORA2B, ADORA3
- ADRA1A, ADRA1B, ADRA1D, ADRA2A, ADRA2B, ADRA2C, ADRB1, ADRB2, ADRB3, AEBP1, AGER, AGTR1, AGTR2, AHCY, AHR, AIM2, AKR1B1, AKR1C3, AKT2, AKT3, ALDH2, ALDH5A1, ALDH9A1, ALK, ALOX12, ALOX12B, ALOX15, ALOX15B, ALOXE3, ALPK1, ALPK3, AMD1, AMHR2, AMY2A, ANKH, ANKK1, ANO1, ANPEP, AOAH, AOPEP, APCS, APEH, APLNR, AQP10, AQP11, AQP2, AQP3, AQP4, AQP5, AQP7
- AQP8, AQP9, AR, ARAF, ARG1, ARG2, ASAH1, ASAH2, ASAH2B, ASH1L, ASIC1, ASIC2, ASIC3, ASPG, ATAD2, ATAD2B, ATG4B, ATM, ATP10A, ATP10B, ATP10D, ATP11A, ATP11B, ATP11C, ATP12A, ATP13A1, ATP13A2, ATP13A3, ATP13A4, ATP13A5, ATP1A1, ATP1A2, ATP1A4, ATP1B2, ATP2A1, ATP2A2, ATP2A3, ATP2B1, ATP2B2, ATP2B3, ATP2B4, ATP2C1, ATP2C2, ATP4A, ATP4B, ATP5F1A, ATP5F1B, ATP5F1C, ATP5F1D, ATP5F1E
- ATP5ME, ATP5MF, ATP5MGL, ATP5PB, ATP5PD, ATP5PF, ATP6V0A1, ATP6V0A2, ATP6V0A4, ATP6V0B, ATP6V0C, ATP6V0D1, ATP6V0D2, ATP6V0E1, ATP6V0E2, ATP6V1A, ATP6V1B1, ATP6V1B2, ATP6V1C1, ATP6V1C2, ATP6V1D, ATP6V1E1, ATP6V1E2, ATP6V1F, ATP6V1G1, ATP6V1G2, ATP6V1G3, ATP6V1H, ATP7A, ATP7B, ATP8A1, ATP8A2, ATP8B1, ATP8B2, ATP8B3, ATP8B4, ATP9A, ATP9B, ATR, AURKA, AURKB, AURKC, AVPR1A, AVPR1B, AVPR2, AXL, AZIN2, BACE1, BACE2, BAP1
- BAZ1A, BAZ1B, BAZ2A, BAZ2B, BCAT2, BCHE, BCKDK, BCL2, BCL2L1, BCL2L2, BCL6, BCR, BDKRB1, BDKRB2, BIRC2, BIRC3, BIRC5, BIRC6, BIRC7, BIRC8, BLK, BMP1, BMP2K, BMPR1A, BMPR1B, BMPR2, BMX, BPTF, BRAF, BRD1, BRD2, BRD3, BRD4, BRD7, BRD8, BRD9, BRDT, BRPF1, BRPF3, BRS3, BRSK1, BRSK2, BRWD1, BRWD3, BSG, BTK, BTN3A1, BTNL3, BTNL8, BUB1
- BUB1B, C1R, C1S, C3AR1, C5AR1, C5AR2, CA1, CA12, CA13, CA14, CA2, CA4, CA5A, CA7, CA9, CACNA1B, CACNA1D, CACNA1E, CACNA1F, CACNA1G, CACNA1H, CACNA1I, CACNA1S, CALCR, CALCRL, CAMK1, CAMK1D, CAMK1G, CAMK2A, CAMK2B, CAMK2D, CAMK2G, CAMK4, CAMKK1, CAMKK2, CAMKV, CAPN1, CAPN2, CARM1, CASK, CASP1, CASP10, CASP14, CASP2, CASP3, CASP4, CASP5, CASP6, CASP7, CASP8
- CASP9, CASR, CAT, CATSPER2, CATSPER3, CATSPER4, CBR1, CBS, CCKAR, CCKBR, CCR1, CCR10, CCR2, CCR3, CCR4, CCR5, CCR6, CCR7, CCR8, CCR9, CCRL2, CD14, CD19, CD2, CD209, CD22, CD247, CD27, CD28, CD300A, CD33, CD36, CD37, CD38, CD3E, CD4, CD40, CD47, CD52, CD6, CD74, CD79B, CD80, CD86, CDA, CDC42BPA, CDC42BPB, CDC42BPG, CDC7, CDK1
- CDK10, CDK11A, CDK11B, CDK12, CDK13, CDK14, CDK15, CDK16, CDK17, CDK18, CDK19, CDK2, CDK20, CDK3, CDK4, CDK5, CDK6, CDK7, CDK8, CDK9, CDKL1, CDKL2, CDKL3, CDKL4, CDKL5, CEACAM5, CECR2, CEL, CELA1, CELSR1, CELSR2, CELSR3, CERK, CERS1, CERS2, CERS3, CERS4, CERS5, CERS6, CES1, CFB, CFD, CGAS, CHAT, CHEK1, CHEK2, CHI3L1, CHIA, CHRM1, CHRM2
- CHRM3, CHRM4, CHRM5, CHRNA1, CHRNA10, CHRNA2, CHRNA3, CHRNA4, CHRNA5, CHRNA6, CHRNA7, CHRNA9, CHRNB1, CHRNB2, CHRNB3, CHRNB4, CHRND, CHRNE, CHRNG, CHUK, CIITA, CILK1, CIT, CLCN1, CLCN2, CLCN3, CLCN4, CLCN5, CLCN6, CLCN7, CLCNKA, CLCNKB, CLDN18, CLEC12A, CLEC4A, CLEC4C, CLEC4E, CLEC6A, CLEC7A, CLK1, CLK2, CLK3, CLK4, CLOCK, CMA1, CMKLR1, CMKLR2, CNDP1, CNDP2, CNGA1
- CNGA2, CNGA3, CNGA4, CNGB1, CNGB3, CNR1, CNR2, CNTFR, COMT, COQ8A, COQ8B, CPA1, CPA2, CPA3, CPA4, CPA5, CPA6, CPB1, CPB2, CPD, CPE, CPM, CPN1, CPN2, CPO, CPQ, CPVL, CPXM1, CPXM2, CPZ, CRABP1, CRABP2, CRBN, CREBBP, CRHR1, CRHR2, CRLF2, CRY1, CSF1R, CSF2RA, CSF2RB, CSF3R, CSK, CSNK1A1, CSNK1A1L, CSNK1D, CSNK1E, CSNK1G1, CSNK1G2, CSNK1G3
- CSNK2A1, CSNK2A2, CSNK2B, CTH, CTLA4, CTNS, CTRC, CTRL, CTSA, CTSB, CTSC, CTSD, CTSE, CTSF, CTSG, CTSH, CTSK, CTSL, CTSS, CTSV, CTSZ, CX3CR1, CXCR1, CXCR2, CXCR3, CXCR4, CXCR5, CXCR6, CYBB, CYP11A1, CYP11B1, CYP11B2, CYP17A1, CYP19A1, CYP1A1, CYP1A2, CYP1B1, CYP20A1, CYP21A2, CYP24A1, CYP26A1, CYP26B1, CYP26C1, CYP27A1, CYP27B1, CYP27C1, CYP2A13, CYP2A6, CYP2A7, CYP2B6
- CYP2C18, CYP2C19, CYP2C8, CYP2C9, CYP2D6, CYP2E1, CYP2F1, CYP2J2, CYP2R1, CYP2S1, CYP2U1, CYP2W1, CYP39A1, CYP3A4, CYP3A43, CYP3A5, CYP3A7, CYP46A1, CYP4A11, CYP4A22, CYP4B1, CYP4F11, CYP4F12, CYP4F2, CYP4F22, CYP4F3, CYP4F8, CYP4V2, CYP4X1, CYP4Z1, CYP51A1, CYP7A1, CYP7B1, CYP8B1, CYSLTR1, CYSLTR2, DAGLA, DAGLB, DAPK1, DAPK2, DAPK3, DBH, DCLK1, DCLK2, DCLK3, DDAH1, DDAH2, DDC, DDR1, DDR2
- DEGS1, DEGS2, DGAT1, DHFR, DHODH, DHX58, DIO1, DIO2, DIO3, DMPK, DNMT1, DNMT3A, DNPEP, DOT1L, DPEP1, DPEP2, DPP3, DPP4, DPP7, DPP8, DPP9, DPYD, DRD1, DRD2, DRD3, DRD4, DRD5, DSTYK, DUOX1, DUOX2, DYRK1A, DYRK1B, DYRK2, DYRK3, DYRK4, ECE1, ECE2, EDA2R, EDAR, EDNRA, EDNRB, EED, EEF2, EEF2K, EGFR, EGLN1, EGLN2, EGLN3, EHMT1, EHMT2
- EIF2AK1, EIF2AK2, EIF2AK3, EIF2AK4, ELANE, ELP3, ENTPD1, ENTPD2, EP300, EPAS1, EPB41, EPHA1, EPHA10, EPHA2, EPHA3, EPHA4, EPHA5, EPHA6, EPHA7, EPHA8, EPHB1, EPHB2, EPHB3, EPHB4, EPHB6, EPHX2, EPOR, ERAP2, ERBB2, ERBB3, ERBB4, ERN1, ERN2, ESR1, ESR2, ESRRA, ESRRB, ESRRG, EZH1, EZH2, F10, F11, F12, F2R, F2RL1, F2RL2, F2RL3, F5, F7, F8
- F9, FAAH, FAAH2, FABP1, FABP12, FABP2, FABP3, FABP4, FABP5, FABP6, FABP7, FABP9, FAS, FASN, FBXO10, FBXO11, FCAR, FCER1A, FCER1G, FCER2, FCGR3A, FCGRT, FCMR, FDFT1, FDPS, FER, FES, FFAR1, FFAR2, FFAR3, FFAR4, FGFR1, FGFR2, FGFR3, FGFR4, FGR, FKBP1A, FLT1, FLT3, FLT4, FLVCR1, FLVCR2, FNTA, FNTB, FOLH1, FOLH1B, FOXN1, FPR1, FPR2, FPR3
- FRK, FSHR, FURIN, FXYD1, FXYD2, FXYD3, FYN, FZD1, FZD10, FZD2, FZD3, FZD4, FZD5, FZD6, FZD7, FZD8, FZD9, GAA, GABBR1, GABBR2, GABRA1, GABRA2, GABRA3, GABRA4, GABRA5, GABRA6, GABRB1, GABRB2, GABRB3, GABRD, GABRE, GABRG1, GABRG2, GABRG3, GABRP, GABRQ, GABRR1, GABRR2, GABRR3, GAD1, GAD2, GAK, GALNS, GALR1, GALR2, GALR3, GART, GATM, GBA1, GCGR
- GCK, GCSH, GFRA1, GFRA2, GFRA3, GFRA4, GFRAL, GGCT, GGCX, GGH, GGPS1, GHR, GHRHR, GHSR, GIPR, GJA10, GJA3, GJA5, GJA8, GJA9, GJB3, GJB4, GJB5, GJB6, GJB7, GJD2, GJD3, GJD4, GJE1, GLP1R, GLP2R, GLRA1, GLRA2, GLRA3, GLRB, GLS, GNAQ, GNRHR, GNRHR2, GPBAR1, GPC3, GPER1, GPR101, GPR107, GPR119, GPR12, GPR132, GPR135, GPR137, GPR139
- GPR141, GPR142, GPR143, GPR146, GPR148, GPR149, GPR15, GPR150, GPR151, GPR152, GPR153, GPR156, GPR157, GPR158, GPR160, GPR161, GPR162, GPR17, GPR171, GPR173, GPR174, GPR176, GPR179, GPR18, GPR182, GPR183, GPR19, GPR20, GPR21, GPR22, GPR25, GPR26, GPR27, GPR3, GPR31, GPR32, GPR33, GPR34, GPR35, GPR37, GPR37L1, GPR39, GPR4, GPR42, GPR45, GPR50, GPR52, GPR55, GPR6, GPR61
- GPR62, GPR63, GPR65, GPR68, GPR75, GPR78, GPR82, GPR83, GPR84, GPR85, GPR87, GPR88, GPRC5A, GPRC5B, GPRC5C, GPRC5D, GPRC6A, GRIA1, GRIA2, GRIA3, GRIA4, GRID1, GRID2, GRIK1, GRIK2, GRIK3, GRIK4, GRIK5, GRIN1, GRIN2A, GRIN2B, GRIN2C, GRIN2D, GRIN3A, GRIN3B, GRK1, GRK3, GRK4, GRK5, GRK6, GRK7, GRM1, GRM2, GRM3, GRM4, GRM5, GRM6, GRM7, GRM8, GRPR
- GSK3A, GSK3B, GSR, GSTO1, GTF3C4, GUCY1A2, GUCY1B2, GUCY2C, GUCY2F, GZMA, GZMB, GZMK, HASPIN, HAT1, HAVCR2, HCAR1, HCAR2, HCAR3, HCK, HCN1, HCN2, HCN3, HCN4, HCRTR1, HCRTR2, HDAC1, HDAC10, HDAC11, HDAC2, HDAC3, HDAC4, HDAC5, HDAC6, HDAC7, HDAC8, HDAC9, HDC, HIPK1, HIPK2, HIPK3, HIPK4, HMGCR, HMGCS1, HMGCS2, HMOX1, HMOX2, HPD, HPGD, HPGDS, HPSE
- HRH1, HRH2, HRH3, HRH4, HSD11B1, HSD11B2, HSD17B2, HSD3B2, HSP90AA1, HSP90AB1, HSP90B1, HSPA1A, HSPA1B, HSPA1L, HSPA2, HSPA6, HSPA8, HTR1A, HTR1B, HTR1D, HTR1E, HTR1F, HTR2A, HTR2B, HTR2C, HTR3A, HTR3B, HTR3C, HTR3D, HTR3E, HTR4, HTR5A, HTR6, HTR7, HUNK, HVCN1, ICOS, IDE, IDH1, IDH2, IDI1, IDI2, IDO1, IDO2, IFI16, IFIH1, IFNAR1, IFNAR2, IFNGR1, IFNGR2
- IFNLR1, IGF1R, IGHE, IKBKB, IKBKE, IL10RA, IL10RB, IL11RA, IL12RB1, IL12RB2, IL13RA1, IL13RA2, IL15RA, IL17RA, IL17RB, IL17RC, IL17RD, IL17RE, IL18R1, IL1R1, IL1R2, IL1RL1, IL1RL2, IL20RA, IL20RB, IL21R, IL22RA1, IL22RA2, IL23R, IL27RA, IL2RA, IL2RB, IL2RG, IL31RA, IL3RA, IL4R, IL5RA, IL6R, IL6ST, IL7R, IL9R, ILDR2, ILK, IMPA1, IMPA2, IMPDH1, IMPDH2, INPP1, INPP4A, INPP4B
- INPP5A, INPP5B, INPP5D, INPP5E, INPP5J, INPP5K, INPPL1, INSR, INSRR, IRAK1, IRAK2, IRAK3, IRAK4, ITGA1, ITGA10, ITGA11, ITGA2, ITGA2B, ITGA3, ITGA4, ITGA5, ITGA6, ITGA7, ITGA8, ITGA9, ITGAD, ITGAE, ITGAL, ITGAM, ITGAV, ITGAX, ITGB1, ITGB2, ITGB3, ITGB4, ITGB5, ITGB6, ITGB7, ITGB8, ITK, ITPKA, ITPKB, ITPKC, ITPR1, ITPR2, ITPR3, IYD, JAK1, JAK2, JAK3
- JMJD1C, KALRN, KAT2A, KAT2B, KAT5, KAT6A, KAT6B, KAT7, KAT8, KATNA1, KCNA1, KCNA10, KCNA2, KCNA4, KCNA6, KCNA7, KCNB1, KCNB2, KCNC1, KCNC2, KCNC3, KCNC4, KCND3, KCNF1, KCNG1, KCNG2, KCNG3, KCNG4, KCNH6, KCNH7, KCNJ1, KCNJ10, KCNJ11, KCNJ12, KCNJ13, KCNJ14, KCNJ16, KCNJ2, KCNJ3, KCNJ5, KCNJ6, KCNJ9, KCNK1, KCNK10, KCNK12, KCNK13, KCNK15, KCNK16, KCNK17, KCNK18
- KCNK2, KCNK3, KCNK4, KCNK5, KCNK6, KCNK7, KCNK9, KCNMA1, KCNN1, KCNN2, KCNN3, KCNQ2, KCNQ4, KCNS1, KCNS2, KCNS3, KCNT1, KCNT2, KCNU1, KCNV1, KCNV2, KDM1A, KDM1B, KDM2A, KDM2B, KDM3A, KDM3B, KDM4A, KDM4B, KDM4C, KDM4D, KDM4E, KDM5A, KDM5B, KDM5C, KDM5D, KDM6A, KDM6B, KDM7A, KDM8, KDR, KDSR, KEAP1, KIF11, KIR3DL2, KISS1R, KIT, KLK1, KLK14, KLK2
- KLK3, KLK4, KLK5, KLK6, KLK7, KLK8, KLKB1, KLRC1, KMO, KMT2A, KMT2B, KMT2C, KMT2D, KMT2E, KMT5A, KMT5B, KMT5C, KRAS, KSR1, KSR2, KYAT1, L3MBTL3, LAG3, LAIR1, LANCL2, LAP3, LATS1, LATS2, LCK, LEPR, LETM1, LETM2, LETMD1, LGMN, LGR4, LGR5, LGR6, LHCGR, LIFR, LILRA4, LILRB1, LIMK1, LIMK2, LINGO1, LIPE, LIPF, LIPG, LMTK2, LMTK3, LNPEP
- LOX, LOXL2, LPAR1, LPAR2, LPAR3, LPAR4, LPAR5, LPAR6, LPIN1, LPIN2, LPIN3, LRRC32, LRRK1, LRRK2, LSS, LTA4H, LTB4R, LTB4R2, LTBR, LTC4S, LTK, LYN, MAGT1, MAK, MALT1, MAOA, MAOB, MAP2K1, MAP2K2, MAP2K3, MAP2K4, MAP2K5, MAP2K6, MAP2K7, MAP3K1, MAP3K10, MAP3K11, MAP3K12, MAP3K13, MAP3K14, MAP3K15, MAP3K19, MAP3K2, MAP3K20, MAP3K3, MAP3K4, MAP3K5, MAP3K6, MAP3K7, MAP3K8
- MAP3K9, MAP4K1, MAP4K2, MAP4K3, MAP4K4, MAP4K5, MAPK1, MAPK10, MAPK11, MAPK12, MAPK13, MAPK14, MAPK15, MAPK3, MAPK4, MAPK6, MAPK7, MAPK8, MAPK9, MAPKAPK2, MAPKAPK3, MAPKAPK5, MARK1, MARK2, MARK3, MARK4, MAS1, MAS1L, MAST1, MAST2, MAST3, MAST4, MASTL, MATK, MBTPS1, MC1R, MC2R, MC3R, MC4R, MC5R, MCAM, MCHR1, MCHR2, MCL1, MCOLN1, MCOLN2, MCOLN3, MDM2, MELK, MERTK
- MET, METAP1, METAP1D, METAP2, MFN1, MFN2, MFSD2A, MFSD2B, MFSD4A, MFSD4B, MFSD5, MGAM, MGLL, MINK1, MKNK1, MKNK2, MLKL, MLNR, MLYCD, MME, MMP1, MMP10, MMP11, MMP12, MMP13, MMP14, MMP15, MMP16, MMP17, MMP19, MMP2, MMP20, MMP21, MMP23B, MMP25, MMP26, MMP27, MMP28, MMP3, MMP7, MMP8, MMP9, MNDA, MOGAT2, MOK, MOS, MPC1, MPC1L, MPC2, MPDU1
- MPL, MPO, MPST, MRGPRD, MRGPRE, MRGPRF, MRGPRG, MRGPRX1, MRGPRX2, MRGPRX3, MRGPRX4, MS4A1, MS4A2, MST1R, MT-ATP6, MT-ATP8, MTCH1, MTCH2, MTNR1A, MTNR1B, MTOR, MTR, MUSK, MVD, MVK, MYBPC3, MYLK, MYLK2, MYLK3, MYLK4, MYO3A, MYO3B, NAAA, NAALAD2, NAALADL1, NAIP, NALCN, NAPEPLD, NAT8L, NCOA1, NCOA2, NCOA3, NCR3, NECTIN4, NEK1, NEK10, NEK11, NEK2, NEK3, NEK4
- NEK5, NEK6, NEK7, NEK8, NEK9, NFE2L2, NFKBIZ, NGFR, NIM1K, NIPA1, NIPA2, NIPAL1, NIPAL2, NIPAL3, NIPAL4, NLK, NLRC3, NLRC4, NLRC5, NLRP1, NLRP10, NLRP11, NLRP12, NLRP13, NLRP14, NLRP2, NLRP3, NLRP4, NLRP5, NLRP6, NLRP7, NLRP8, NLRP9, NLRX1, NMBR, NMUR1, NMUR2, NOD1, NOD2, NOS1, NOS2, NOS3, NOTCH1, NOTCH2, NOTCH3, NOTCH4, NOX1, NOX3, NOX4, NOX5
- NPBWR1, NPBWR2, NPC1, NPEPL1, NPEPPS, NPFFR1, NPFFR2, NPR1, NPR2, NPR3, NPSR1, NPTN, NPY1R, NPY2R, NPY4R, NPY5R, NPY6R, NR0B1, NR0B2, NR1D1, NR1H2, NR1H3, NR1H4, NR1I2, NR2C2, NR2E3, NR2F2, NR2F6, NR3C1, NR3C2, NR4A2, NR5A1, NR5A2, NR6A1, NRAS, NRBP1, NRBP2, NRK, NRP1, NSD1, NSMAF, NT5C, NT5C1A, NT5C1B, NT5C2, NT5C3A, NT5M, NTRK1, NTRK2, NTRK3
- NTSR1, NTSR2, NUAK1, NUAK2, NUCB1, NUDT7, OBSCN, OCRL, ODC1, OGA, OGG1, OPN1LW, OPN1MW, OPN1SW, OPN3, OPN4, OPN5, OPRD1, OPRK1, OPRL1, OPRM1, ORAI1, ORAI3, OSMR, OTULIN, OXER1, OXGR1, OXSR1, OXTR, P2RX1, P2RX2, P2RX3, P2RX4, P2RX5, P2RX6, P2RX7, P2RY1, P2RY10, P2RY11, P2RY12, P2RY13, P2RY14, P2RY2, P2RY4, P2RY6, P2RY8, PADI1, PADI3, PADI4, PAFAH2
- PAH, PAK1, PAK2, PAK3, PAK4, PAK5, PAK6, PANX1, PANX2, PANX3, PARP1, PARP2, PARP3, PASK, PBK, PBRM1, PC, PCCA, PCCB, PCSK1, PCSK2, PCSK4, PCSK5, PCSK6, PCSK7, PCSK9, PDCD1, PDE10A, PDE11A, PDE2A, PDE3A, PDE3B, PDE4A, PDE4B, PDE4C, PDE4D, PDE5A, PDE6A, PDE6B, PDE6C, PDE6D, PDE6G, PDE6H, PDE7A, PDE7B, PDE8A, PDE8B, PDE9A, PDGFRA, PDGFRB
- PDIK1L, PDK1, PDK2, PDK3, PDK4, PDPK1, PDZD11, PEPD, PFKFB3, PGA5, PGC, PGR, PHF2, PHF8, PHIP, PHKG1, PHKG2, PI4K2A, PI4K2B, PI4KA, PI4KB, PIEZO1, PIEZO2, PIK3C2A, PIK3C2B, PIK3C2G, PIK3C3, PIK3CA, PIK3CB, PIK3CD, PIK3CG, PIK3R1, PIK3R2, PIK3R3, PIK3R4, PIK3R5, PIK3R6, PIKFYVE, PIM1, PIM2, PIM3, PINK1, PIP4K2A, PIP4K2B, PIP4K2C, PIP5K1A, PIP5K1B, PIP5K1C, PISD, PKD2
- PKD2L2, PKDCC, PKLR, PKM, PKMYT1, PKN1, PKN2, PKN3, PLA2G10, PLA2G12A, PLA2G1B, PLA2G2A, PLA2G2D, PLA2G2E, PLA2G2F, PLA2G3, PLA2G4A, PLA2G4B, PLA2G4C, PLA2G4D, PLA2G4E, PLA2G4F, PLA2G5, PLA2G6, PLA2G7, PLAT, PLAU, PLCB1, PLCB2, PLCB3, PLCB4, PLCD1, PLCD3, PLCD4, PLCE1, PLCG1, PLCG2, PLCH1, PLCH2, PLCZ1, PLD1, PLD2, PLK1, PLK2, PLK3, PLK4, PLPP1, PLPP2, PLPP3, PMP2
- PMVK, PNCK, PNLIP, PNMT, PNP, PON1, PON2, PON3, PORCN, PPARA, PPARD, PPARG, PPAT, PPIA, PPM1D, PPME1, PRCP, PRDM2, PREP, PREPL, PRF1, PRKAA1, PRKAA2, PRKAB1, PRKAB2, PRKACA, PRKACB, PRKACG, PRKAG1, PRKAG2, PRKAG3, PRKAR1A, PRKAR1B, PRKAR2A, PRKAR2B, PRKCA, PRKCB, PRKCD, PRKCE, PRKCG, PRKCH, PRKCI, PRKCQ, PRKCZ, PRKD1, PRKD2, PRKD3, PRKDC, PRKG1, PRKG2
- PRKX, PRKY, PRLHR, PRLR, PRMT1, PRMT2, PRMT3, PRMT5, PRMT6, PRMT7, PRMT8, PRMT9, PROC, PROKR1, PROKR2, PRSS1, PRSS2, PRSS3, PRSS8, PRTN3, PSEN1, PSEN2, PSKH1, PSKH2, PSMB1, PSMB2, PSMB5, PSMB6, PSMB8, PSMB9, PSMD14, PTAFR, PTEN, PTGDR, PTGDR2, PTGDS, PTGER1, PTGER2, PTGER3, PTGER4, PTGES, PTGES2, PTGES3, PTGFR, PTGIR, PTGIS, PTGS1, PTGS2, PTH1R, PTH2R
- PTK2, PTK2B, PTK6, PTK7, PTPN1, PTPN22, PTPRB, PTPRC, PTPRD, PTPRE, PTPRF, PTPRG, PTPRH, PTPRJ, PTPRK, PTPRM, PTPRN, PTPRN2, PTPRO, PTPRQ, PTPRR, PTPRS, PTPRT, PTPRU, PTPRZ1, PVR, PVRIG, PXK, PYHIN1, QPCT, QRFPR, RAB27A, RAF1, RAPGEF3, RAPGEF4, RARA, RARB, RARG, RASGRP1, RBBP9, RBP1, RBP2, RBP3, RBP4, RBP5, RBP7, RCE1, RELT, REN, RET
- RGS1, RGS10, RGS11, RGS12, RGS13, RGS14, RGS16, RGS17, RGS18, RGS19, RGS2, RGS20, RGS21, RGS3, RGS4, RGS5, RGS6, RGS7, RGS8, RGS9, RHAG, RHBG, RHCG, RHO, RIGI, RIOK1, RIOK2, RIOK3, RIPK1, RIPK2, RIPK3, RIPK4, RLBP1, RNPEP, RNPEPL1, ROCK1, ROCK2, ROR1, ROR2, RORA, RORC, ROS1, RPS6KA1, RPS6KA2, RPS6KA3, RPS6KA4, RPS6KA5, RPS6KA6, RPS6KB1, RPS6KB2
- RPS6KC1, RPS6KL1, RRM1, RRM2, RRM2B, RSKR, RXFP1, RXFP2, RXFP3, RXFP4, RXRA, RXRB, RXRG, RYK, RYR1, RYR2, RYR3, S100A11, S1PR1, S1PR2, S1PR3, S1PR4, S1PR5, SAMD8, SBK1, SBK2, SBK3, SCN11A, SCN1A, SCN2A, SCN3A, SCN9A, SCNN1A, SCNN1B, SCNN1D, SCNN1G, SCPEP1, SCTR, SCYL1, SCYL2, SELP, SEMA4D, SENP1, SENP6, SENP7, SENP8, SERPINC1, SETD1A, SETD1B, SETD2
- SETD7, SETDB1, SETDB2, SFXN1, SFXN2, SFXN3, SFXN5, SGK1, SGK2, SGK3, SGMS1, SGMS2, SGPL1, SGPP1, SGPP2, SIGIRR, SIGMAR1, SIK1, SIK2, SIK3, SIRPA, SIRT1, SIRT2, SIRT3, SIRT4, SIRT5, SIRT6, SIRT7, SLAMF7, SLC10A1, SLC10A2, SLC10A3, SLC10A4, SLC10A5, SLC10A6, SLC10A7, SLC11A1, SLC11A2, SLC12A1, SLC12A2, SLC12A3, SLC12A4, SLC12A5, SLC12A6, SLC12A7, SLC12A8, SLC12A9, SLC13A1, SLC13A2, SLC13A3
- SLC13A4, SLC13A5, SLC14A1, SLC14A2, SLC15A1, SLC15A2, SLC15A3, SLC15A4, SLC16A1, SLC16A10, SLC16A11, SLC16A12, SLC16A13, SLC16A14, SLC16A3, SLC16A5, SLC16A6, SLC16A7, SLC16A8, SLC16A9, SLC17A1, SLC17A2, SLC17A3, SLC17A4, SLC17A5, SLC17A6, SLC17A8, SLC17A9, SLC18A1, SLC18B1, SLC19A1, SLC19A2, SLC19A3, SLC1A1, SLC1A2, SLC1A3, SLC1A4, SLC1A6, SLC1A7, SLC20A2, SLC22A1, SLC22A10, SLC22A11, SLC22A12, SLC22A13, SLC22A14, SLC22A15, SLC22A16, SLC22A17, SLC22A2
- SLC22A20P, SLC22A23, SLC22A24, SLC22A25, SLC22A3, SLC22A31, SLC22A4, SLC22A5, SLC22A6, SLC22A7, SLC22A8, SLC22A9, SLC23A1, SLC23A2, SLC23A3, SLC24A1, SLC24A2, SLC24A3, SLC24A4, SLC24A5, SLC25A1, SLC25A10, SLC25A11, SLC25A12, SLC25A13, SLC25A14, SLC25A15, SLC25A16, SLC25A17, SLC25A18, SLC25A19, SLC25A2, SLC25A20, SLC25A21, SLC25A22, SLC25A23, SLC25A24, SLC25A25, SLC25A26, SLC25A27, SLC25A28, SLC25A29, SLC25A3, SLC25A30, SLC25A31, SLC25A32, SLC25A33, SLC25A34, SLC25A35, SLC25A36
- SLC25A37, SLC25A38, SLC25A39, SLC25A4, SLC25A40, SLC25A41, SLC25A42, SLC25A43, SLC25A44, SLC25A45, SLC25A46, SLC25A47, SLC25A48, SLC25A5, SLC25A51, SLC25A52, SLC25A53, SLC25A6, SLC26A1, SLC26A10P, SLC26A11, SLC26A2, SLC26A3, SLC26A4, SLC26A5, SLC26A6, SLC26A7, SLC26A8, SLC26A9, SLC27A1, SLC27A2, SLC27A3, SLC27A4, SLC27A5, SLC27A6, SLC28A1, SLC28A2, SLC28A3, SLC29A1, SLC29A2, SLC29A3, SLC29A4, SLC2A1, SLC2A10, SLC2A11, SLC2A12, SLC2A13, SLC2A14, SLC2A3, SLC2A4
- SLC2A5, SLC2A6, SLC2A7, SLC2A8, SLC2A9, SLC30A1, SLC30A10, SLC30A2, SLC30A3, SLC30A4, SLC30A5, SLC30A6, SLC30A7, SLC30A8, SLC30A9, SLC31A1, SLC31A2, SLC32A1, SLC33A1, SLC34A1, SLC34A2, SLC34A3, SLC35A1, SLC35A2, SLC35A3, SLC35A4, SLC35A5, SLC35B1, SLC35B2, SLC35B3, SLC35B4, SLC35C1, SLC35C2, SLC35D1, SLC35D2, SLC35D3, SLC35E1, SLC35E2A, SLC35E2B, SLC35E3, SLC35E4, SLC35F1, SLC35F2, SLC35F3, SLC35F4, SLC35F5, SLC35F6, SLC35G1, SLC35G2, SLC35G3
- SLC35G4, SLC35G5, SLC35G6, SLC36A1, SLC36A2, SLC36A3, SLC36A4, SLC37A2, SLC37A3, SLC37A4, SLC38A1, SLC38A10, SLC38A11, SLC38A2, SLC38A3, SLC38A4, SLC38A5, SLC38A6, SLC38A7, SLC38A8, SLC38A9, SLC39A1, SLC39A10, SLC39A11, SLC39A12, SLC39A13, SLC39A14, SLC39A2, SLC39A3, SLC39A4, SLC39A5, SLC39A6, SLC39A7, SLC39A8, SLC39A9, SLC3A1, SLC3A2, SLC41A1, SLC41A2, SLC41A3, SLC43A1, SLC43A2, SLC43A3, SLC44A1, SLC44A2, SLC44A3, SLC44A4, SLC45A1, SLC45A2, SLC45A3
- SLC45A4, SLC46A1, SLC46A2, SLC46A3, SLC47A1, SLC47A2, SLC48A1, SLC49A3, SLC49A4, SLC4A1, SLC4A10, SLC4A11, SLC4A2, SLC4A3, SLC4A4, SLC4A5, SLC4A7, SLC4A8, SLC4A9, SLC50A1, SLC51A, SLC51B, SLC52A1, SLC52A2, SLC52A3, SLC5A1, SLC5A10, SLC5A12, SLC5A2, SLC5A3, SLC5A4, SLC5A5, SLC5A6, SLC5A7, SLC5A8, SLC5A9, SLC66A1, SLC66A2, SLC66A3, SLC67A1, SLC6A1, SLC6A11, SLC6A12, SLC6A13, SLC6A14, SLC6A15, SLC6A16, SLC6A17, SLC6A18, SLC6A19
- SLC6A2, SLC6A20, SLC6A3, SLC6A4, SLC6A5, SLC6A6, SLC6A7, SLC6A8, SLC6A9, SLC7A1, SLC7A10, SLC7A11, SLC7A13, SLC7A14, SLC7A2, SLC7A3, SLC7A4, SLC7A5, SLC7A6, SLC7A7, SLC7A8, SLC7A9, SLC8A1, SLC8A2, SLC8A3, SLC8B1, SLC9A1, SLC9A2, SLC9A3, SLC9A4, SLC9A5, SLC9A6, SLC9A7, SLC9A8, SLC9A9, SLC9B1, SLC9B2, SLC9C1, SLC9C2, SLCO1A2, SLCO1B1, SLCO1B3, SLCO1C1, SLCO2A1, SLCO2B1, SLCO3A1, SLCO4A1, SLCO4C1, SLCO5A1, SLCO6A1
- SLK, SMARCA2, SMARCA4, SMG1, SMO, SMPD1, SMPD2, SMPD3, SMPD4, SMPDL3A, SMPDL3B, SMYD2, SNRK, SOS1, SP100, SP110, SP140, SP140L, SPEG, SPHK1, SPHK2, SPNS1, SPNS2, SPNS3, SPR, SPTLC1, SPTLC2, SPTLC3, SPTSSA, SPTSSB, SQLE, SRC, SRD5A2, SRMS, SRPK1, SRPK2, SRPK3, SSTR1, SSTR2, SSTR3, SSTR4, SSTR5, STAT3, STAT6, STING1, STK10, STK11, STK16, STK17A, STK17B
- STK24, STK25, STK26, STK3, STK31, STK32A, STK32B, STK32C, STK33, STK35, STK36, STK38, STK38L, STK39, STK4, STK40, STKLD1, STRADA, STRADB, STYK1, SUCNR1, SUV39H1, SUV39H2, SYK, SYNJ1, SYNJ2, TAAR1, TAAR2, TAAR3P, TAAR5, TAAR6, TAAR8, TAAR9, TACR1, TACR2, TACR3, TACSTD2, TAF1, TAF1L, TAOK1, TAOK3, TAP1, TAP2, TAS1R1, TAS1R2, TAS1R3, TAS2R1, TAS2R10, TAS2R13, TAS2R14
- TAS2R16, TAS2R19, TAS2R20, TAS2R3, TAS2R30, TAS2R31, TAS2R38, TAS2R39, TAS2R4, TAS2R40, TAS2R41, TAS2R42, TAS2R43, TAS2R45, TAS2R46, TAS2R5, TAS2R50, TAS2R60, TAS2R7, TAS2R8, TAS2R9, TASP1, TAT, TBCK, TBK1, TBXA2R, TBXAS1, TCIRG1, TDO2, TEC, TEK, TESK1, TESK2, TEX14, TGFBR1, TGFBR2, TGFBR3, TGM2, TH, THRA, THRB, TIE1, TIGIT, TLK1, TLK2, TLR1, TLR10, TLR2, TLR3, TLR4
- TLR5, TLR6, TLR7, TLR8, TLR9, TMEM165, TMEM30A, TMEM97, TMPRSS11D, TMPRSS2, TNFRSF10A, TNFRSF10B, TNFRSF10C, TNFRSF10D, TNFRSF11A, TNFRSF11B, TNFRSF12A, TNFRSF13B, TNFRSF13C, TNFRSF14, TNFRSF17, TNFRSF18, TNFRSF19, TNFRSF1A, TNFRSF1B, TNFRSF21, TNFRSF25, TNFRSF4, TNFRSF6B, TNFRSF8, TNFRSF9, TNIK, TNK1, TNK2, TNKS, TNKS2, TNNI3K, TOP1, TOP1MT, TOP2A, TP53RK, TPBG, TPCN1, TPCN2, TPH1, TPH2, TPO, TPP2, TPRA1, TPSAB1
- TPSG1, TRAP1, TRHDE, TRHR, TRIB1, TRIB2, TRIB3, TRIM21, TRIM24, TRIM28, TRIM33, TRIM38, TRIM66, TRIO, TRPA1, TRPC1, TRPC3, TRPC4, TRPC5, TRPC6, TRPC7, TRPM1, TRPM2, TRPM3, TRPM4, TRPM5, TRPM6, TRPM8, TRPV1, TRPV2, TRPV3, TRPV4, TRPV5, TRPV6, TRRAP, TSHR, TSPO, TSSK1B, TSSK2, TSSK3, TSSK4, TSSK6, TTBK1, TTBK2, TTK, TTN, TTR, TUBA1A, TUBA4A, TUBB
- TUBB3, TUBB4B, TUBB8, TUSC3, TWF1, TWF2, TXK, TYK2, TYMS, TYR, TYRO3, UCHL1, UCHL3, UCP1, UCP2, UCP3, UGCG, UGT1A1, UHMK1, ULK1, ULK2, ULK3, ULK4, UNC119, USP1, USP14, USP2, USP5, UTS2R, VDR, VIPR1, VIPR2, VKORC1, VNN1, VRK1, VRK2, VRK3, VSIR, WDR5, WEE1, WEE2, WHR1, WNK1, WNK2, WNK3, WNK4, XCR1, XDH, XIAP, XPNPEP1
- XPNPEP2, XPNPEP3, XPO1, XPR1, YES1, ZAP70, ZMYND11, ZMYND8